FBXO31
Organism: Homo sapiens
Identifier: Q5XUX0
Protein name: F-box only protein 31

Regulation collected from pathway and interaction resources:
ATM (Serine-protein kinase ATM) activates FBXO31 [PhosphoSite, REACH, RLIMS-P, SIGNOR, SPIKE, dbPTM, iPTMnet; PMID 19412162, 26416465, 29343641]
AKT1 (RAC-alpha serine/threonine-protein kinase) inhibits FBXO31 [PhosphoSite, RLIMS-P, SIGNOR; PMID 29343641]
CDC20 (Cell division cycle protein 20 homolog) inhibits FBXO31 [SIGNOR; PMID 29343641]
CDH1 (Cadherin-1) inhibits FBXO31 [SIGNOR; PMID 29343641]
MYC (Myc proto-oncogene protein) activates FBXO31 [SPIKE; PMID 17093053]
AR (Androgen receptor) regulates transcription of FBXO31 [HTRIdb; PMID 20610535]
FOXP3 (Forkhead box protein P3) regulates transcription of FBXO31 [HTRIdb; PMID 20554955]
hsa-miR-17-5p targets the mRNA of FBXO31 [miRTarBase; PMID 19734348, 25115392]
hsa-miR-20;hsa-miR-20a targets the mRNA of FBXO31 [miRTarBase; PMID 25115392]
Phosphorylation at Ser33 by AKT1 [PhosphoSite, RLIMS-P, SIGNOR; PMID 29343641]
Phosphorylation at Ser278 by ATM [PhosphoSite, REACH, RLIMS-P, SIGNOR, dbPTM; PMID 19412162, 26416465, 29343641]
Binding partners, no direction known: CUL1 [BioGRID, HINT, InnateDB, Wang; PMID 34706096, 19412162, 26496610, 16357137]; SKP1 [HINT, InnateDB, IntAct, Wang; PMID 16357137, 19412162, 22632967, 29279382, 33961781]

Intercellular roles and location: intracellular, transmembrane